Pathway figure: Regulation of sonic hedgehog expression by integrin B1 and epidermal growth factor receptor in intestinal epithelium
Paper: Regulation of sonic hedgehog expression by integrin β1 and epidermal growth factor receptor in intestinal epithelium. Changxin Xu, et al. IUBMB Life. ;66(10):694-703. PMC4350683, F6
Automatic matches of the figure's words to Homo sapiens gene names (unchecked): EGFR, BMP4, BMP2, SMO

Caption: The model shows that β1 integrins enhance downregulation of Egfr signaling through endocytosis. Egfr signaling inhibits Hh expression. Hh signaling is paracrine in the intestinal with Shh and Ihh secreted by the intestinal epithelial cells which bind to their cognate receptor Patched (Ptc) expressed on intestinal stromal cells. Hh signaling in stromal cells is mediated by Smoothened (Smo) and Gli transcription factors, and, culminates in the induction of Bmp-2/-4 expression. Bmp signaling is paracrine as well since Bmp receptors are expressed by intestinal epithelial cells. Bmp signaling inhibits proliferative signaling, especially the Wnt pathway, and inhibits Shh transcription in intestinal epithelial cells.
